MNXR166170: D-amino-acid oxidase

Reaction: NH4(+) (MNXM729302) + a 2-oxocarboxylate (MNXM730322) + H2O2 (MNXM732620) = O2 (MNXM735438) + a D-alpha-amino acid (MNXM774) + H2O (WATER)
Not balanced or not checked.
EC numbers: 1.4.3.3 (D-amino-acid oxidase)

The same reaction in each source database:
- Rhea 21816: a D-alpha-amino acid + O2 + H2O = a 2-oxocarboxylate + H2O2 + NH4(+)
